Compound: 2,3,3',4,5-Pentachlorobiphenyl
KEGG compound C14365
Also called: PCB 106

Properties:
- Formula: C12H5Cl5
- Exact mass: 323.8834
- Mol weight: 326.42

Cross-references:
- CAS: 70424-69-0
- PubChem: 17395365
- ChEBI: 34216
- NIKKAJI: J164.832B
